A biosynthetic gene cluster
Organism: Streptomyces sp. (NCBI taxon 1931)
Biosynthetic class: other ('Alkaloid')
Locus: LC420052.1
Annotation: completeness unknown, quality questionable.

Genes, in cluster order
sbzA (BBG06550.1; 1033 aa, + strand): Ile-tRNA synthetase-like enzyme
sbzB (BBG06551.1; 532 aa, + strand): adenylate-forming enzyme. predicted role: biosynthetic, additional; domain order AMP-binding
sbzC (BBG06552.1; 346 aa, + strand): acyltransferase
sbzD (BBG06553.1; 334 aa, - strand): methyltransferase. predicted role: biosynthetic, additional
szbE (BBG06554.1; 260 aa, - strand): N-methyltransferase. predicted role: biosynthetic, additional
szbF (BBG06555.1; 320 aa, - strand): 4,5-dihydropyridine reductase. predicted role: biosynthetic, additional
sbzG (BBG06556.1; 85 aa, - strand): acyl carrier protein. predicted role: biosynthetic, additional; domain order PP-binding
sbzH (BBG06557.1; 334 aa, - strand): mutarotase
sbzI (BBG06558.1; 188 aa, - strand): GNAT N-acyltransferase
sbzJ (BBG06559.1; 464 aa, - strand): aldehyde dehydrogenase. predicted role: biosynthetic, additional; domains Aldedh
sbzK (BBG06560.1; 93 aa, - strand): acyl carrier protein. predicted role: biosynthetic, additional; domain order PP-binding
sbzL (BBG06561.1; 559 aa, - strand): AMP-binding enzyme. predicted role: biosynthetic, additional; domain order AMP-binding
sbzM (BBG06562.1; 228 aa, - strand): cupin dioxygenase
sbzN (BBG06563.1; 385 aa, - strand): isomerase
sbzO (BBG06564.1; 268 aa, - strand): BtpA like enzyme
sbzP (BBG06565.1; 523 aa, - strand): aminotransferase. predicted role: biosynthetic, additional; domain order Aminotran_1_2
sbzQ (BBG06566.1; 304 aa, - strand): alpha-ketoglutarate-dependent dioxygenase. predicted role: biosynthetic, additional; domain order TauD
sbzR (BBG06567.1; 409 aa, - strand): MFS family transporter. predicted role: transport

References: PMID 30643149

This cluster makes altemicidin, SB-203207, SB-203208 (MIBiG BGC0001925).

Compounds
altemicidin: also called (-)-Altemicidin, (-)-Artemicidine; C13H20N4O7S, 376.1053 Da; SMILES CN1C[C@@H]2[C@@H](C[C@@H]([C@]2(C(=O)O)NC(=O)CS(=O)(=O)N)O)C(=C1)C(=O)N; bioactivity: cytotoxic; database ids pubchem:11036174
SB-203207: bioactivity: cytotoxic
SB-203208: bioactivity: cytotoxic